IL-33 localization and cytokine function
The Role of IL-33/ST2 Pathway in Tumorigenesis. Kristen M. Larsen, et al. Int J Mol Sci. 2018 Sep;19(9):2676. PMC6164146, F1

Mechanisms of modulating IL-33 localization and cytokine function. Upon synthesis, full length (FL)-IL-33 is targeted to the nucleus by a nuclear localization signal where it binds to chromatin to repress expression of inflammatory genes. Activation. In response to mechanical stress, tissue injury or damage, or necrosis, IL-33 is released into extracellular space by a poorly understood mechanism. Under inflammatory conditions, FL-IL-33 is active, but its activity is amplified upon cleaved by proteases secreted by neutrophils (cathepsin G or elastase) or mast cells (chymase or tryptase) to generate truncated forms that are 10–30-fold more bioactive. FL-IL-33 and its derivatives then bind to the ST2L receptor expressed on the cell surface of target cell. Inactivation. Under homeostatic conditions, sequestration of IL-33 in the nucleus prevents the unleashing of its cytokine function. During apoptosis, IL-33 is inactivated by the apoptotic proteases (caspase 3 and 7) to prevent its activation of the immune response upon apoptotic release. Extracellular IL-33 can be scavenged by the soluble decoy receptor sST2 or oxidized at cysteine residues to form disulfide bonds to block its interaction with ST2L receptor. Green arrows indicate activation while red arrow indicates inactivation of IL-33 or IL-33/ST2 signaling.

Possible Homo sapiens genes, matched automatically to the figure's text: IL33, ERVK-8, ERVK-10, ERVK-9, ERVK-21, ERVK-18, ERVK-25, ERVK-24, ERVK-19, CASP1, CASP2, CASP4, CASP5, CASP6, CASP8, CASP9, CASP10, CASP12, CASP14, CASP3, CASP7, CMA1, TPSAB1, TPSB2, TPSD1, TPSG1, SPACA9, SPG21, CTSA, CTSB, CTSC, CTSD, CTSE, CTSF, CTSG, CTSH, CTSK, CTSL, CTSO, CTSS, CTSV, CTSW, CTSZ, TRIB3, CORT, SSTR2, IL1RAP, ST2, SULT2A1, SDCBP2
